Spermidine biosynthesis in Ralstonia nicotianae (strain ATCC BAA-1114 / GMI1000) (Ralstonia solanacearum)

Class: Amine and polyamine biosynthesis

Sub-pathway: spermidine from putrescine
Step 1 of 1: Polyamine aminopropyltransferase 1, gene speE1 (RSp1306), UniProt Q8XQC8, EC 2.5.1.16
  S-adenosyl 3-(methylsulfanyl)propylamine + putrescine = S-methyl-5'-thioadenosine + spermidine + H(+) [RHEA:12721]
  Location: Cell membrane; Multi-pass membrane protein
  Evidence for the pathway: by sequence model
Step 1 of 1: Polyamine aminopropyltransferase 2, gene speE2 (RSp1337), UniProt Q8XQC5, EC 2.5.1.16
  S-adenosyl 3-(methylsulfanyl)propylamine + putrescine = S-methyl-5'-thioadenosine + spermidine + H(+) [RHEA:12721]
  Location: Cell membrane; Multi-pass membrane protein
  Function: Catalyzes the irreversible transfer of a propylamine group from the amino donor S-adenosylmethioninamine (decarboxy-AdoMet) to putrescine (1,4-diaminobutane) to yield spermidine.
  Evidence for the pathway: by sequence model
